# Gch1 (GTP cyclohydrolase 1)

Organism: Rattus norvegicus
Source: PhosphoSitePlus regulatory sites

Modified sites with a known effect (7):
- S51 phosphorylation: WKAGRPRsEEDNELN | function: enzymatic activity, induced | note: possibly in vivo as in vitro closely resembled wild-type | PMID 21163945
- S72 phosphorylation: AYSSILRsLGEDPQR | domain GTP_cyclohydroI | function: enzymatic activity, induced | PMID 19762783
- T85 phosphorylation: QRQGLLKtPWRAATA | domain GTP_cyclohydroI | function: enzymatic activity, induced | PMID 19762783
- T91 phosphorylation: KTPWRAAtAMQFFTK | domain GTP_cyclohydroI | function: enzymatic activity, induced | PMID 19762783
- T103 phosphorylation: FTKGYQEtISDVLND | domain GTP_cyclohydroI | function: enzymatic activity, induced | PMID 19762783
- S130 phosphorylation: VKDIDMFsMCEHHLV | domain GTP_cyclohydroI | function: enzymatic activity, induced | PMID 19762783
- T231 phosphorylation: VFREDPKtREEFLTL | domain GTP_cyclohydroI | function: intracellular localization; enzymatic activity, inhibited | PMID 19762783

Protein type: Cofactor and Vitamin Metabolism - folate biosynthesis; EC 3.5.4.16; Hydrolase
UniProt: P22288
